Pyruvate fermentation in Staphylococcus epidermidis (strain ATCC 35984 / DSM 28319 / BCRC 17069 / CCUG 31568 / BM 3577 / RP62A)

Class: Fermentation

Sub-pathway: formate from pyruvate
Step 1 of 1: Formate acetyltransferase, gene pflB (SERP2366), UniProt Q5HKH9, EC 2.3.1.54
  formate + acetyl-CoA = pyruvate + CoA [RHEA:11844]
  Location: Cytoplasm
